DUMP biosynthesis in Salmonella typhimurium (strain LT2 / SGSC1412 / ATCC 700720)

Class: Pyrimidine metabolism

Sub-pathway: dUMP from dCTP (dUTP route)
Step 1 of 2: dCTP deaminase, gene dcd (STM2121), UniProt P63905, EC 3.5.4.13
  dCTP + H2O + H(+) = dUTP + NH4(+) [RHEA:22680]
  Function: Catalyzes the deamination of dCTP to dUTP.
  Evidence for the pathway: by sequence model
Step 2 of 2: Deoxyuridine 5'-triphosphate nucleotidohydrolase, gene dut (STM3731), UniProt P64008, EC 3.6.1.23
  dUTP + H2O = dUMP + diphosphate + H(+) [RHEA:10248]
  Cofactors: Mg(2+)
  Evidence for the pathway: by sequence model
